Type: protein
Organism: Homo sapiens

Targets:
[this protein] stabilizes CDH1 by deubiquitination. PMID 18662541
[this protein] up-regulates MYC by deubiquitination. PMID 17558397
[this protein] stabilizes UCK1 by deubiquitination at Lys81. PMID 31938050

Regulator: USP28
Identifier: Q96RU2
Protein name: Ubiquitin carboxyl-terminal hydrolase 28